SynGO synapse annotation of WNT5A
Organism: Homo sapiens
Type: Gene Ontology causal activity model
Rationale: Fig.2: "CRD-FZD9 blocks the calcium increase produced by Wnt-5a" - "Because Wnt-5a triggers an increase in intracellular Ca2+ concentration in hippocampal neurons (13), we attempted to understand the potential role of FZD9 in this effect by measuring the intracellular Ca2+ changes using the molecular probe Fura-2 AM. As expected, Wnt-5a treatment induced a rapid increase in the intensity of the Fura-2 AM signal (340/380 ratio), indicating a positive signaling modulation in intracellular Ca2+. Treatment with CRD-FZD9 blocked the Wnt-5a-mediated increase in the Ca2+ concentrations, whereas CRD-FZD9 has no effect (Fig. 2B). " Fig.4: "FZD9 down-expression impairs Wnt-5a signaling" - "These experiments reveal that down-regulation of endogenous FZD9 selectively impairs the Wnt-5a-induced rapid increase in intracellular Ca2+ concentrations in hippocampal neurons." - "As shown in Fig. 4E, Wnt-5a treatment induced an increase in the number of dendritic protrusions in Fux-EGFP-transfected neurons, with a maximal effect at 2 h; however, this effect was reduced to basal levels in shFZD9-transfected neurons. ". Experimental description: - "Rat hippocampal cultures were prepared from embryonic day ..." - Species of Wnt5a is human and mouse (identical aa sequences; traced back via supplier R&D systems)

Annotated activities:
1. activity of WNT5A [cell-based assay, confocal microscopy, over expression analysis: PMID 27402827]
   part of: regulation of postsynaptic cytosolic calcium ion concentration (occurs in glutamatergic synapse (part of hippocampal formation)) [PMID 27402827]

Gene products: WNT5A